Curated chemical-gene interactions, Comparative Toxicogenomics Database
Organism: Rattus norvegicus

Effects on cell and tissue processes:
- the compound affects the reaction [Soman affects heat dissipation], in Body Regions (PMID 33631229)
- the compound affects the reaction [Soman affects learning] (PMID 33631229)
- the compound affects the reaction [Soman affects regulation of heart rate], in Cardiovascular System (PMID 33631229)
- the compound inhibits the reaction [Soman results in decreased righting reflex], in Body Regions (PMID 33631229)

Compound: 5'-chloro-5'-deoxy-N6-(norborn-2-yl)adenosine (MeSH C000618732)
